EC 3.1.1.44: 4-methyloxaloacetate esterase (BRENDA)
Reaction: oxaloacetate 4-methyl ester + H2O = oxaloacetate + methanol
Class: Hydrolases > Acting on ester bonds > Carboxylic-ester hydrolases
Synonyms: esterase, methyl oxalacatate

Protein in Pseudomonas putida: studied in [Donnelly 1980]
Natural substrates and products in Pseudomonas putida: oxaloacetate 4-methyl ester -> ? [Donnelly 1980]
Substrates and products in Pseudomonas putida: oxaloacetate 4-methyl ester -> oxaloacetate + methanol [Donnelly 1980]

References:
[Donnelly 1980] Donnelly, M.I.; Dagley, S. Production of methanol from aromatic acids by Pseudomonas putida (1980), J. Bacteriol., 142, 916-924.